HIS2 (SGD:S000001921)
Organism: Saccharomyces cerevisiae S288C
Type: Gene Ontology causal activity model

Annotated activities:
- HIS2 has histidinol-phosphatase activity [PMID 14190241]
- HIS2 acts in L-histidine biosynthetic process [PMID 14190241]
Other statements:
- HIS2 (located in cytoplasm) [PMID 14562095]